(1R,2R)-3-chlorocyclohexa-3,5-diene-1,2-diol:NAD+ oxidoreductase
KEGG reaction R06857

Equation:
3-Chloro-cis-1,2-dihydroxycyclohexa-3,5-diene + NAD+ <=> 3-Chlorocatechol + NADH + H+

Compounds:
- NAD+ (C00003, C21H28N7O14P2)
- NADH (C00004, C21H29N7O14P2)
- H+ (C00080, H)
- 3-Chlorocatechol (C05618, C6H5ClO2)
- 3-Chloro-cis-1,2-dihydroxycyclohexa-3,5-diene (C12837, C6H7ClO2)

Substrate-product pairs:
- NAD+ / NADH (RC00001)
- 3-Chlorocatechol / 3-Chloro-cis-1,2-dihydroxycyclohexa-3,5-diene (RC00534)

Pathways:
- Chlorocyclohexane and chlorobenzene degradation (map00361)
- Microbial metabolism in diverse environments (map01120)
- Degradation of aromatic compounds (map01220)

Enzymes:
- chlorobenzene dihydrodiol dehydrogenase (EC 1.3.1.119)

Orthologs:
- cis-1,2-dihydrobenzene-1,2-diol/chlorobenzene dihydrodiol dehydrogenase (todD, tcbB, K16269)

Cross-references:
- RHEA: 57611
